EC 3.4.21.4: trypsin (BRENDA) (part 1 of 19)
Reaction: preferential cleavage: Arg-/-, Lys-/-
Class: Hydrolases > Acting on peptide bonds (peptidases) > Serine endopeptidases
Synonyms: More, PPT, p23, alpha-trypsin, beta-trypsin, cocoonase, parenzyme, parenzymol, tryptar, trypure, EC 3.4.4.4, pseudotrypsin, tryptase, tripcellim, sperm receptor hydrolase, SGT, TLE, Anionic trypsinogen, Brain trypsinogen, Cationic trypsinogen, Mesotrypsinogen, SET, CST, AST, BPT, aT-I, aT-II, type IX pancreatic trypsin, BT, anionic salmon trypsin, ST-3, TI, TR-S, fibrinolytic enzyme, EFE, TR-P, acrosin, trypsin A, trypsin B, trypsin I, trypsin type III, trypsin IV, mesotrypsin, pro23, type I trypsin, TIIA, TIII, group III trypsin, trypsin Y, TRYP, trypsin 4, ST-1, ST-2, trypsin-like enzyme, TLE I, TLE II, TRP, TryI, TryII, TryIII, trypsin 3A1, midgut-specific serine protease 1, midgut-specific serine protease 2, Try, trypsin-4, trypsin-1, trypsin-2, TrypZean, trypsin-like serine proteinase, trypsin 1, trypsin-3, TRY-3, Atlantic cod trypsin I, GM-T, EG-T, cationic trypsin, anionic trypsin, gamma-trypsin
MetaCyc pathways: nocardicin A biosynthesis

Protein:
- Bos taurus, Sus scrofa, Felis catus, Gadus morhua, Streptomyces griseus, Astacus leptodactylus, Cambarus affinis, Lymantria dispar, Homo sapiens, Gallus gallus, Saccharopolyspora erythraea, Oryctolagus cuniculus, Salmo salar, Rattus norvegicus, Glossina longipennis, Pacifastacus leniusculus, Alces alces, salmon, Periplaneta americana, Patiria pectinifera, Fusarium oxysporum, Engraulis japonicus, Silurus glanis, Lycoris radiata, Sardinops caeruleus, Oncorhynchus tshawytscha, Daphnia magna, Thunnus tonggol, Euphausia pacifica, Diatraea saccharalis, Musca domestica, Tenebrio molitor, Sesamia nonagrioides, Canis lupus familiaris, Mus musculus, Spodoptera littoralis, Cancer pagurus, Drosophila melanogaster, Plodia interpunctella, Capra hircus, Astacus astacus, Asterias amurensis, Penaeus japonicus, Penaeus paulensis, Rhyzopertha dominica, Triatoma infestans, Triops sp., Sarcophaga bullata, Scirpophaga excerptalis, Anticarsia gemmatalis, Corcyra cephalonica, Ephestia kuehniella, Sitotroga cerealella, Spodoptera frugiperda, Colossoma macropomum, Oncorhynchus masou, Boops boops, Sepia officinalis, Eleginus gracilis, Gadus macrocephalus, Balistes capriscus, Lutjanus vitta, Albatrossia pectoralis, Mustelus mustelus, Lutzomyia longipalpis, Ceratitis capitata, Zabrotes subfasciatus, Streptomyces omiyaensis, Lateolabrax japonicus, Lutjanus guttatus, Oreochromis niloticus, Pterygoplichthys disjunctivus, Cirrhinus mrigala, Scomberomorus sierra, Oryzias latipes [Bode 1979, Rick 1974, Walker 1973, Johnson 1999, Steiner 1997, Tanizawa 1987, Asgeirsson 1989, Read 1988, Kleine 1972, Valaitis 1995, Monti 1986, Compton 1986, Guyonnet 1999, Yamane 1991, Johnson 1976, Olafson 1975, Male 1995, Jeohn 1995, Wang 1997, Venkatesh 1998, Osir 1995, Huang 1994, Prestrelski 1991, McGrath 1993, Willett 1995]
- further papers [Hernandez-Cortes 1999, Gaboriaud 1996, Ogden 1992, Shtelzer 1992, Rodgers 1996, Chobert 1998, Blanco 1991, Lee 1994, Foucault 1974, Stevenson 1975, Kleine 1976, Rester 2000, Deepthi 2001, Leiros 2001, Pal 2004, Schimoler-O'Rourke 2001, Lesner 2001, Marana 2002, Zablotna 2002, Mitsudo 2003, Park 2001, Erba 2000, Rauh 2002, Woodard 2003, Kishimura 2002]
- further papers [Ruoppolo 2000, Koepke 2000, Toyota 2001, Dullweber 2001, Reyda 2003, Ahsan 2001, Mello 2002, Leiros 2004, Melo 2002, Ramjee 2000, Ladisch 1992, Schmidt 2005a, Stenman 2005, Ulitina 2005, Cuccioloni 2004, Sienczyk 2006, Uchikoba 2004, Villalonga 2005, Castillo-Yanez 2005, Kurtovic 2006, von Elert 2004, Klomklao 2006a, Schmidt 2005b, Shamaladevi 2005, Di Profio 2005]
- further papers [Liu 2007, Gombos 2008, Toyota 2007, Wu 2008, Forbes 2007, Szepessy 2006, Asgeirsson 2006, Lopes 2006, Santos 2008, Treetharnmathurot 2008, Takekawa 2006, Knecht 2007, Bengrine 2007, Diaz-Mendoza 2007, Wang 2006, Garbers 2007, Palsdottir 2007, Toth 2007, Legowska 2009, Ye 2009, Cheung 2009, Deppe 2010, Leone 2008, Jiang 2008, Paczek 2008]
- further papers [Elphick 2008, Marchbank 2009, Nesterov 2008, Rungrotmongkol 2008, Krenkova 2009, Mayoral 2009, Lemeire 2008, Hehemann 2008, Song 2008, Wu 2009a, Miao 2009, Chen 2009, Kang 2009, Li 2008, Yang 2008, Oda 2008, Kluchova 2009, Legowska 2008, Izumikawa 2008, Zhang 2008a, Kim 2009a, Kashyap 2009, Morisawa 2009, Ghosh 2008, Otsuka 2009]

References:
[Bode 1979] Bode, W. Aktivierung, Aktivität und Inhibierung des Rindertrypsins (1979), Naturwissenschaften, 66, 251-258.
[Rick 1974] Rick, W. Trypsin (1974), Methods Enzym. Anal. , 3rd Ed. (Bergmeyer, H. U. , ed. ), 1, 1052-1063.
[Walker 1973] Walker, J.E.; Keil, B. Purification and characterisation of different active forms of pork trypsin (1973), Eur. J. Biochem., 32, 486-491.
[Johnson 1999] Johnson, A.; Gautham, N.; Pattabhi, V. Crystal structure at 1.63 A resolution of the native form of porcine beta-trypsin: revealing an acetate ion binding site and functional water network (1999), Biochim. Biophys. Acta, 1435, 7-21.
[Steiner 1997] Steiner, J.M.; Medinger, T.L.; Williams, D.A. Purification and partial characterization of feline trypsin (1997), Comp. Biochem. Physiol. B, 116, 87-93.
[Tanizawa 1987] Tanizawa, K.; Kanaoka, Y.; Lawson, W.B. Inverse substrates trypsin and trypsin-like enzymes (1987), Acc. Chem. Res., 20, 337-343.
[Asgeirsson 1989] Asgeirsson, B.; Fox, J.W.; Bjarnason, J.B. Purification and characterization of trypsin from the poikilotherm Gadus morhua (1989), Eur. J. Biochem., 180, 85-94.
[Read 1988] Read, R.J.; James, M.N.G. Refined crystal structure of Streptomyces griseus trypsin at 1.7 A resolution (1988), J. Mol. Biol., 200, 523-551.
[Kleine 1972] Kleine, R.; Uhlig, H.; Kretschmer, K.; Marquardt, I. Reinigung und einige Eigenschaften des Trypsins vom Flusskrebs (1972), Enzymologia, 42, 155-173.
[Valaitis 1995] Valaitis, A. Gypsy moth midgut proteinases: purification and characterization of luminal trypsin, elastase and the brush border membrane leucine aminopeptidase (1995), Insect Biochem. Mol. Biol., 25, 139-149.
[Monti 1986] Monti, J.C.; Mermoud, A.F.; Jolles, P. Trypsin in human milk (1986), Experientia, 42, 39-41.
[Compton 1986] Compton, P.D.; Coll, R.J.; Fink, A.L. Effects of methanol cryosolvents on the structural and catalytic properties of bovine trypsin (1986), J. Biol. Chem., 261, 1248-1252.
[Guyonnet 1999] Guyonnet, V.; Tluscik, F.; Long, P.L.; Polanowski, A.; Travis, J. Purification and partial characterization of the pancreatic proteolytic enzymes trypsin, chymotrypsin and elastase from the chicken (1999), J. Chromatogr., 852, 217-225.
[Yamane 1991] Yamane, T.; Kobuke, M.; Tsutsui, H.; Toida, T.; Suzuki, A.; Ashida, T.; Kawata, Y.; Skiyama, F. Crystal structure of Streptomyces erythraeus trypsin at 2.7 resolution (1991), J. Biochem., 110, 945-950.
[Johnson 1976] Johnson, D.A. Purification and properties of rabbit trypsin (1976), Biochim. Biophys. Acta, 452, 482-487.
[Olafson 1975] Olafson, R.W.; Smilie, L.B. Enzymic and physicochemical properties of Streptomyces griseus trypsin (1975), Biochemistry, 14, 1161-1167.
[Male 1995] Male, R.; Lorens, J.B.; Smalas, A.O.; Torrissen, K.R. Molecular cloning and characterization of anionic and cationic variants of trypsin from Atlantic salmon (1995), Eur. J. Biochem., 232, 677-685.
[Jeohn 1995] Jeohn, G.H.; Serizawa, S.; Iwamatsu, A.; Takahashi, K. Isolation and characterization of gastric trypsin from the microsomal fraction of porcine gastric antral mucosa (1995), J. Biol. Chem., 270, 14748-14755.
[Wang 1997] Wang, E.C.W.; Hung, S.H.; Cahoon, M.; Hedstrom, L. The role of the Cys191-Cys220 disulfide bond in trypsin: new targets for engineering substrate specificity (1997), Protein Eng., 10, 405-411.
[Venkatesh 1998] Venkatesh, R.; Sundaram, P.V. Modulation of stability properties of bovine trypsin after in vitro structural changes with a variety of chemical modifiers (1998), Protein Eng., 11, 691-698.
[Osir 1995] Osir, E.O.; Abubakar, L.; Imbuga, M.O. Purification and characterization of a midgut lectin-trypsin complex from the tsetse fly Glossina longipennis (1995), Parasitol. Res., 81, 276-281.
[Huang 1994] Huang, Q.; Wang, Z.; Li, Y.; Liu, S.; Tang, Y. Refined 1.8 A resolution crystal structure of the porcine epsilon-trypsin (1994), Biochim. Biophys. Acta, 1209, 77-82.
[Prestrelski 1991] Prestrelski, S.J.; Byler, D.M.; Liebman, M.N. Comparison of various molecular forms of bovine trypsin: correlation of infrared spectra with X-ray crystal structures (1991), Biochemistry, 30, 133-143.
[McGrath 1993] McGrath, M.E.; Haymore, B.L.; Summers, N.L.; Craik, C.S.; Fletterick, R.J. Structure of an engineered, metal-actuated switch in trypsin (1993), Biochemistry, 32, 1914-1919.
[Willett 1995] Willett, W.S.; Gillmor, S.A.; Perona, J.J.; Flettrick, R.J.; Craik, C.S. Engineered metal regulation of trypsin specificity (1995), Biochemistry, 34, 2172-2180.
[Hernandez-Cortes 1999] Hernandez-Cortes, P.; Cerenius, L.; Garcia-Carreno, F.; Söderhäll, K. Trypsin from Pacifastacus leniusculus hepatopancreas: purification and cDNA cloning of the synthesized zymogen (1999), Biol. Chem., 380, 499-501.
[Gaboriaud 1996] Gaboriaud, C.; Guy-Crotte, O.; Forest, E.; Fontecilla-Camps, J.C. Crystal structure of human trypsin 1: unexpected phosphorylation of Tyr151 (1996), J. Mol. Biol., 259, 995-1010.
[Ogden 1992] Ogden, J.M.; O'Keefe, S.J.D.; Marks, I.N. Development of a method for the purification of human trypsin by a single step affinity chromatography suitable for human isotope incorporation studies (1992), Clin. Chim. Acta, 212, 141-147.
[Shtelzer 1992] Shtelzer, S.; Rappoport, S.; Avnir, D.; Ottolenghi, M.; Braun, S. Properties of trypsin and of acid phosphatase immobilized in sol-gel glass matrices (1992), Biotechnol. Appl. Biochem., 15, 227-235.
[Rodgers 1996] Rodgers, K.J.; Melrose, J.; Ghosh, P. Biotinylated trypsin and its application as a sensitive, versatile probe for the detection and characterisation of an ovine chondrocyte serine proteinase inhibitor using Western blotting (1996), Electrophoresis, 17, 213-218.
[Chobert 1998] Chobert, J.M.; Briant, L.; Leonil, J.; Molle, D.; Haertle, T. Engineering of trypsin and its impact on beta-casein processing (1998), Nahrung, 42, 135-138.
[Blanco 1991] Blanco, R.M.; Alvaron, G.; Guisan, J.M. Enzyme reaction engineering: design of peptide synthesis by stabilized trypsin (1991), Enzyme Microb. Technol., 13, 573-583.
[Lee 1994] Lee, K.; Ozanne, S.E.; Rowe, I.C.M.; Hales, C.N.; Ashford, M.L.J. The effects of trypsin on ATP-sensitive potassium channel properties and sulfonylurea receptors in the CRI-G1 insulin-secreting cell line (1994), Mol. Pharmacol., 46, 176-185.
[Foucault 1974] Foucault, G.; Seydoux, F.; Yon, J. Comparative kinetic properties of alpha, beta and psi form of trypsin (1974), Eur. J. Biochem., 47, 295-302.
[Stevenson 1975] Stevenson, K.J.; Voordouw, J.K. Characterization of trypsin and elastase from the moose (Alces alces) I. Amino acid composition and specificity towards polypeptides (1975), Biochim. Biophys. Acta, 386, 324-331.
[Kleine 1976] Kleine, R.; Spangenberg, P.; Flemming, C. Herstellung and einige Eigenschaften von immobilisiertem Trypsin des Flusskrebses Cambarus affinis say (1976), Hoppe-Seyler's Z. Physiol. Chem., 357, 629-639.
[Rester 2000] Rester, U.; Moser, M.; Huber, R.; Bode, W. L-Isoaspartate 115 of porcine beta-trypsin promotes crystallization of its complex with bdellastasin (2000), Acta Crystallogr. Sect. D, 56, 581-588.
[Deepthi 2001] Deepthi, S.; Johnson, A.; Pattabhi, V. Structures of porcine beta-trypsin-detergent complexes: the stabilization of proteins through hydrophilic binding of polydocanol (2001), Acta Crystallogr. Sect. D, 57, 1506-1512.
[Leiros 2001] Leiros, H.K.; McSweeney, S.M.; Smalas, A.O. Atomic resolution structures of trypsin provide insight into structural radiation damage (2001), Acta Crystallogr. Sect. D, 57, 488-497.
[Pal 2004] Pal, G.; Patthy, A.; Antal, J.; Graf, L. Mutant rat trypsin selectively cleaves tyrosyl peptide bonds (2004), Anal. Biochem., 326, 190-199.
[Schimoler-O'Rourke 2001] Schimoler-O'Rourke, R.; Richardson, M.; Selitrennikoff, C.P. Zeamatin inhibits trypsin and alpha-amylase activities (2001), Appl. Environ. Microbiol., 67, 2365-2366.
[Lesner 2001] Lesner, A.; Kupryszewski, G.; Rolka, K. Chromogenic substrates of bovine beta-trypsin: the influence of an amino acid residue in P1 position on their interaction with the enzyme (2001), Biochem. Biophys. Res. Commun., 285, 1350-1353.
[Marana 2002] Marana, S.R.; Lopes, A.R.; Juliano, L.; Juliano, M.A.; Ferreira, C.; Terra, W.R. Subsites of trypsin active site favor catalysis or substrate binding (2002), Biochem. Biophys. Res. Commun., 290, 494-497.
[Zablotna 2002] Zablotna, E.; Kazmierczak, K.; Jaskiewicz, A.; Stawikowski, M.; Kupryszewski, G.; Rolka, K. Chemical synthesis and kinetic study of the smallest naturally occurring trypsin inhibitor SFTI-1 isolated from sunflower seeds and its analogues (2002), Biochem. Biophys. Res. Commun., 292, 855-859.
[Mitsudo 2003] Mitsudo, K.; Jayakumar, A.; Henderson, Y.; Frederick, M.J.; Kang, Y.; Wang, M.; El-Naggar, A.K.; Clayman, G.L. Inhibition of serine proteinases plasmin, trypsin, subtilisin A, cathepsin G, and elastase by LEKTI: a kinetic analysis (2003), Biochemistry, 42, 3874-3881.
[Park 2001] Park, H.; Chi, Y.M. The enhancement of electrostriction caused by lowering the solvent dielectric constant leads to the decrease of activation energy in trypsin catalysis (2001), Biochim. Biophys. Acta, 1568, 53-59.
[Erba 2000] Erba, F.; Fiorucci, L.; Sommerhoff, C.P.; Coletta, M.; Ascoli, F. Kinetic and thermodynamic analysis of leech-derived tryptase inhibitor interaction with bovine tryptase and bovine trypsin (2000), Biol. Chem., 381, 1117-1122.
[Rauh 2002] Rauh, D.; Reyda, S.; Klebe, G.; Stubbs, M.T. Trypsin mutants for structure-based drug design: expression, refolding and crystallisation (2002), Biol. Chem., 383, 1309-1314.
[Woodard 2003] Woodard, S.L.; Mayor, J.M.; Bailey, M.R.; Barker, D.K.; Love, R.T.; Lane, J.R.; Delaney, D.E.; McComas-Wagner, J.M.; Mallubhotla, H.D.; Hood, E.E.; Dangott, L.J.; Tichy, S.E.; Howard, J.A. Maize (Zea mays)-derived bovine trypsin: characterization of the first large-scale, commercial protein product from transgenic plants (2003), Biotechnol. Appl. Biochem., 38, 123-130.
[Kishimura 2002] Kishimura, H.; Hayashi, K. Isolation and characteristics of trypsin from pyloric ceca of the starfish Asterina pectinifera (2002), Comp. Biochem. Physiol. B, 132, 485-490.
[Ruoppolo 2000] Ruoppolo, M.; Amoresano, A.; Pucci, P.; Pascarella, S.; Polticelli, F.; Trovato, M.; Menegatti, E.; Ascenzi, P. Characterization of five new low-molecular-mass trypsin inhibitors from white mustard (Sinapis alba L.) seed (2000), Eur. J. Biochem., 267, 6486-6492.
[Koepke 2000] Koepke, J.; Ermler, U.; Warkentin, E.; Wenzl, G.; Flecker, P. Crystal structure of cancer chemopreventive Bowman-Birk inhibitor in ternary complex with bovine trypsin at 2.3.ANG. resolution. Structural basis of Janus-faced serine protease inhibitor specificity (2000), J. Mol. Biol., 298, 477-491.
[Toyota 2001] Toyota, E.; Ng, K.K.; Sekizaki, H.; Itoh, K.; Tanizawa, K.; James, M.N. X-ray crystallographic analyses of complexes between bovine beta-trypsin and Schiff base copper(II) or iron(III) chelates (2001), J. Mol. Biol., 305, 471-479.
[Dullweber 2001] Dullweber, F.; Stubbs, M.T.; Musil, D.; Sturzebecher, J.; Klebe, G. Factorising ligand affinity: a combined thermodynamic and crystallographic study of trypsin and thrombin inhibition (2001), J. Mol. Biol., 313, 593-614.
[Reyda 2003] Reyda, S.; Sohn, C.; Klebe, G.; Rall, K.; Ullmann, D.; Jakubke, H.D.; Stubbs, M.T. Reconstructing the binding site of factor Xa in trypsin reveals ligand-induced structural plasticity (2003), J. Mol. Biol., 325, 963-977.
[Ahsan 2001] Ahsan, M.N.; Watabe, S. Kinetic and structural properties of two isoforms of trypsin isolated from the viscera of Japanese anchovy, Engraulis japonicus (2001), J. Protein Chem., 20, 49-58.
[Mello 2002] Mello, G.C.; Oliva, M.L.V.; Sumikawa, J.T.; Machado, O.L.T.; Marangoni, S.; Novello, J.C.; Macedo, M.L.R. Purification and characterization of a new trypsin inhibitor from Dimorphandra mollis seeds (2002), J. Protein Chem., 20, 625-632.
[Leiros 2004] Leiros, H.K.S.; Brandsdal, B.O.; Andersen, O.A.; Os, V.; Leiros, I.; Helland, R.; Otlewski, J.; Willassen, N.P.; Smalas, A.O. Trypsin specificity as elucidated by LIE calculations, X-ray structures, and association constant measurements (2004), Protein Sci., 13, 1056-1070.
[Melo 2002] Melo, F.R.; Rigden, D.J.; Franco, O.L.; Mello, L.V.; Ary, M.B.; Grossi de Sa, M.F.; Bloch, C.Jr. Inhibition of trypsin by cowpea thionin: characterization, molecular modeling, and docking (2002), Proteins Struct. Funct. Genet., 48, 311-319.
[Ramjee 2000] Ramjee, M.K.; Henderson, I.M.; McLoughlin, S.B.; Padova, A. The kinetic and structural characterization of the reaction of nafamostat with bovine pancreatic trypsin (2000), Thromb. Res., 98, 559-569.
[Ladisch 1992] Ladisch, M.R.; Kohlmann, K.L. Recombinant human insulin (1992), Biotechnol. Prog., 8, 469-478.
[Schmidt 2005a] Schmidt, A.; Lamzin, V.S. Extraction of functional motion in trypsin crystal structures (2005), Acta crystallogr. Sect. D, 61, 1132-1139.
[Stenman 2005] Stenman, M.; Ainola, M.; Valmu, L.; Bjartell, A.; Ma, G.; Stenman, U.H.; Sorsa, T.; Luukkainen, R.; Konttinen, Y.T. Trypsin-2 degrades human type II collagen and is expressed and activated in mesenchymally transformed rheumatoid arthritis synovitis tissue (2005), Am. J. Pathol., 167, 1119-1124.
[Ulitina 2005] Ulitina, N.N.; Khablyuk, V.V.; Proskuryakov, M.T. Purification and properties of serine proteinases from European catfish Silurus glanis L. pancreas (2005), Appl. Biochem. Microbiol., 41, 139-144.
[Cuccioloni 2004] Cuccioloni, M.; Sparapani, L.; Amici, M.; Lupidi, G.; Eleuteri, A.M.; Angeletti, M. Kinetic and equilibrium characterization of the interaction between bovine trypsin and I-ovalbumin (2004), Biochim. Biophys. Acta, 1702, 199-207.
[Sienczyk 2006] Sienczyk, M.; Oleksyszyn, J. Inhibition of trypsin and urokinase by Cbz-amino(4-guanidinophenyl)methanephosphonate aromatic ester derivatives: the influence of the ester group on their biological activity (2006), Bioorg. Med. Chem. Lett., 16, 2886-2890.
[Uchikoba 2004] Uchikoba, T.; Fukumoto, S.; Itakura, T.; Okubo, M.; Tomokiyo, K.; Arima, K.; Yonezawa, H. Detection of hydrolytic activity of trypsin with a fluorescence-chymotryptic peptide on a TLC plate (2004), Biosci. Biotechnol. Biochem., 68, 222-225.
[Villalonga 2005] Villalonga, M.L.; Reyes, G.; Fragoso, A.; Cao, R.; Fernandez, L.; Villalonga, R. Chemical glycosidation of trypsin with O-carboxymethyl-poly-beta-cyclodextrin: catalytic and stability properties (2005), Biotechnol. Appl. Biochem., 41, 217-223.
[Castillo-Yanez 2005] Castillo-Yanez, F.J.; Pacheco-Aguilar, R.; Garcia-Carreno, F.L.; Navarrete-Del Toro, M.d. Isolation and characterization of trypsin from pyloric caeca of Monterey sardine Sardinops sagax caerulea (2005), Comp. Biochem. Physiol. B, 140B, 91-98.
[Kurtovic 2006] Kurtovic, I.; Marshall, S.N.; Simpson, B.K. Isolation and characterization of a trypsin fraction from the pyloric ceca of chinook salmon (Oncorhynchus tshawytscha) (2006), Comp. Biochem. Physiol. B, 143, 432-440.
[von Elert 2004] von Elert, E.; Agrawal, M.K.; Gebauer, C.; Jaensch, H.; Bauer, U.; Zitt, A. Protease activity in gut of Daphnia magna: evidence for trypsin and chymotrypsin enzymes (2004), Comp. Biochem. Physiol. B Biochem. Mol. Biol., 137, 287-296.
[Klomklao 2006a] Klomklao, S.; Benjakul, S.; Visessanguan, W.; Kishimura, H.; Simpson, B.K. Purification and characterization of trypsin from the spleen of Tongol tuna (Thunnus tonggol) (2006), J. Agric. Food Chem., 54, 5617-5622.
[Schmidt 2005b] Schmidt, A.E.; Chand, H.S.; Cascio, D.; Kisiel, W.; Bajaj, S.P. Crystal structure of Kunitz domain 1 (KD1) of tissue factor pathway inhibitor-2 in complex with trypsin. Implications for KD1 specificity of inhibition (2005), J. Biol. Chem., 280, 27832-27838.
[Shamaladevi 2005] Shamaladevi, N.; Pattabhi, V. Secondary binding site of trypsin: revealed by crystal structure of trypsin-peptide complex (2005), J. Biomol. Struct. Dyn., 22, 635-642.
[Di Profio 2005] Di Profio, G.; Curcio, E.; Drioli, E. Trypsin crystallization by membrane-based techniques (2005), J. Struct. Biol., 150, 41-49.
[Liu 2007] Liu, X.; Broshears, W.C.; Reilly, J.P. Probing the structure and activity of trypsin with amidination (2007), Anal. Biochem., 367, 13-19.
[Gombos 2008] Gombos, L.; Kardos, J.; Patthy, A.; Medveczky, P.; Szilagyi, L.; Malnasi-Csizmadia, A.; Graf, L. Probing conformational plasticity of the activation domain of trypsin: the role of glycine hinges (2008), Biochemistry, 47, 1675-1684.
[Toyota 2007] Toyota, E.; Iyaguchi, D.; Sekizaki, H.; Itoh, K.; Tanizawa, K. Kinetic properties of three isoforms of trypsin isolated from the pyloric caeca of chum salmon (Oncorhynchus keta) (2007), Biol. Pharm. Bull., 30, 1648-1652.
[Wu 2008] Wu, Z.; Jiang, G.; Xiang, P.; Yang, D.; Wang, N. Purification and characterization of trypsin-like enzymes from North Pacific krill (Euphausia pacifica) (2008), Biotechnol. Lett., 30, 67-72.
[Forbes 2007] Forbes, R.T.; Barry, B.W.; Elkordy, A.A. Preparation and characterisation of spray-dried and crystallised trypsin: FT-Raman study to detect protein denaturation after thermal stress (2007), Eur. J. Pharm. Sci., 30, 315-323.
[Szepessy 2006] Szepessy, E.; Sahin-Toth, M. Human mesotrypsin exhibits restricted S1 subsite specificity with a strong preference for small polar side chains (2006), FEBS J., 273, 2942-2954.
[Asgeirsson 2006] Asgeirsson, B.; Cekan, P. Microscopic rate-constants for substrate binding and acylation in cold-adaptation of trypsin I from Atlantic cod (2006), FEBS Lett., 580, 4639-4644.
[Lopes 2006] Lopes, A.R.; Juliano, M.A.; Marana, S.R.; Juliano, L.; Terra, W.R. Substrate specificity of insect trypsins and the role of their subsites in catalysis (2006), Insect Biochem. Mol. Biol., 36, 130-140.
[Santos 2008] Santos, A.M.; Santana, M.A.; Gomide, F.T.; Miranda, A.A.; Oliveira, J.S.; Boas, F.A.; Vasconcelos, A.B.; Bemquerer, M.P.; Santoro, M.M. Physical-chemical characterization and stability study of alpha-trypsin at pH 3.0 by differential scanning calorimetry (2008), Int. J. Biol. Macromol., 42, 278-284.
[Treetharnmathurot 2008] Treetharnmathurot, B.; Ovartlarnporn, C.; Wungsintaweekul, J.; Duncan, R.; Wiwattanapatapee, R. Effect of PEG molecular weight and linking chemistry on the biological activity and thermal stability of PEGylated trypsin (2008), Int. J. Pharm., 357, 252-259.
[Takekawa 2006] Takekawa, H.; Ina, C.; Sato, R.; Toma, K.; Ogawa, H. Novel carbohydrate-binding activity of pancreatic trypsins to N-linked glycans of glycoproteins (2006), J. Biol. Chem., 281, 8528-8538.
[Knecht 2007] Knecht, W.; Cottrell, G.S.; Amadesi, S.; Mohlin, J.; Skaregaerde, A.; Gedda, K.; Peterson, A.; Chapman, K.; Hollenberg, M.D.; Vergnolle, N.; Bunnett, N.W. Trypsin IV or mesotrypsin and p23 cleave protease-activated receptors 1 and 2 to induce inflammation and hyperalgesia (2007), J. Biol. Chem., 282, 26089-26100.
[Bengrine 2007] Bengrine, A.; Li, J.; Hamm, L.L.; Awayda, M.S. Indirect activation of the epithelial Na+ channel by trypsin (2007), J. Biol. Chem., 282, 26884-26896.
[Diaz-Mendoza 2007] Diaz-Mendoza, M.; Farinos, G.P.; Castanera, P.; Hernandez-Crespo, P.; Ortego, F. Proteolytic processing of native Cry1Ab toxin by midgut extracts and purified trypsins from the Mediterranean corn borer Sesamia nonagrioides (2007), J. Insect Physiol., 53, 428-435.
[Wang 2006] Wang, Y.; Luo, W.; Wartmann, T.; Halangk, W.; Sahin-Toth, M.; Reiser, G. Mesotrypsin, a brain trypsin, activates selectively proteinase-activated receptor-1, but not proteinase-activated receptor-2, in rat astrocytes (2006), J. Neurochem., 99, 759-769.
[Garbers 2007] Garbers, E.; Mitloehner, R.; Georgieva, R.; Baeumler, H. Activity of immobilized trypsin in the layer structure of polyelectrolyte microcapsules (PEMC) (2007), Macromol. Biosci., 7, 1243-1249.
[Palsdottir 2007] Palsdottir, H.M.; Gudmundsdottir, A. Expression and purification of a cold-adapted group III trypsin in Escherichia coli (2007), Protein Expr. Purif., 51, 243-252.
[Toth 2007] Toth, J.; Simon, Z.; Medveczky, P.; Gombos, L.; Jelinek, B.; Szilagyi, L.; Graf, L.; Malnasi-Csizmadia, A. Site directed mutagenesis at position 193 of human trypsin 4 alters the rate of conformational change during activation: role of local internal viscosity in protein dynamics (2007), Proteins, 67, 1119-1127.
[Legowska 2009] Legowska, A.; Debowski, D.; Lesner, A.; Wysocka, M.; Rolka, K. Introduction of non-natural amino acid residues into the substrate-specific P(1) position of trypsin inhibitor SFTI-1 yields potent chymotrypsin and cathepsin G inhibitors (2009), Bioorg. Med. Chem., 17, 3302-3307.
[Ye 2009] Ye, X.; Bun Ng, T. A trypsin-chymotrypsin inhibitor with antiproliferative activity from small glossy black soybeans (2009), Planta Med., 75, 550-556.
[Cheung 2009] Cheung, A.H.; Wong, J.H.; Ng, T.B. Trypsin-chymotrypsin inhibitors from Vigna mungo seeds (2009), Protein Pept. Lett., 16, 277-284.
[Deppe 2010] Deppe, M.; Risopatron, J.; Sanchez, R. Trypsin and chymotrypsin are involved in the progesterone-induced acrosome reaction in canine spermatozoa (2010), Reprod. Domest. Anim., 45, 453-457.
[Leone 2008] Leone, P.; Roussel, A.; Kellenberger, C. Structure of Locusta migratoria protease inhibitor 3 (LMPI-3) in complex with Fusarium oxysporum trypsin (2008), Acta Crystallogr. Sect. D, 64, 1165-1171.
[Jiang 2008] Jiang, C.; Bao, R.; Chen, Y. Expression, purification, crystallization and preliminary X-ray diffraction analysis of Sagittaria sagittifolia arrowhead protease inhibitor API-A in complex with bovine trypsin (2008), Acta Crystallogr. Sect. F, 64, 1060-1062.
[Paczek 2008] Paczek, L.; Michalska, W.; Bartlomiejczyk, I. Trypsin, elastase, plasmin and MMP-9 activity in the serum during the human ageing process (2008), Age Ageing, 37, 318-323.
[Elphick 2008] Elphick, D.; Liddell, S.; Mahida, Y.R. Impaired luminal processing of human defensin-5 in Crohns disease: persistence in a complex with chymotrypsinogen and trypsin (2008), Am. J. Pathol., 172, 702-713.
[Marchbank 2009] Marchbank, T.; Weaver, G.; Nilsen-Hamilton, M.; Playford, R.J. Pancreatic secretory trypsin inhibitor is a major motogenic and protective factor in human breast milk (2009), Am. J. Physiol. Gastrointest. Liver Physiol., 296, G697-G703.
[Nesterov 2008] Nesterov, V.; Dahlmann, A.; Bertog, M.; Korbmacher, C. Trypsin can activate the epithelial sodium channel (ENaC) in microdissected mouse distal nephron (2008), Am. J. Physiol. Renal Physiol., 295, F1052-F1062.
[Rungrotmongkol 2008] Rungrotmongkol, T.; Decha, P.; Malaisree, M.; Sompornpisut, P.; Hannongbua, S. Comment on "Cleavage mechanism of the H5N1 hemagglutinin by trypsin and furin" [Amino Acids 2008, January 31, Doi: 10.1007/s00726-007-0611-3] (2008), Amino Acids, 35, 511-512.
[Krenkova 2009] Krenkova, J.; Lacher, N.A.; Svec, F. Highly efficient enzyme reactors containing trypsin and endoproteinase LysC immobilized on porous polymer monolith coupled to MS suitable for analysis of antibodies (2009), Anal. Chem., 81, 2004-2012.
[Mayoral 2009] Mayoral, J.G.; Alarcon, F.J.; Martinez, T.F.; Barranco, P.; Noriega, F. An improved end-point fluorimetric procedure for the determination of low amounts of trypsin activity in biological samples using rhodamine-110-based substrates (2009), Appl. Biochem. Biotechnol., 160, 1-8.
[Lemeire 2008] Lemeire, E.; Borovsky, D.; Van Camp, J.; Smagghe, G. Effect of Ace inhibitors and TMOF on growth, development, and trypsin activity of larval Spodoptera littoralis (2008), Arch. Insect Biochem. Physiol., 69, 199-208.
[Hehemann 2008] Hehemann, J.H.; Redecke, L.; Murugaiyan, J.; von Bergen, M.; Betzel, C.; Saborowski, R. Autoproteolytic stability of a trypsin from the marine crab Cancer pagurus (2008), Biochem. Biophys. Res. Commun., 370, 566-571.
[Song 2008] Song, G.; Zhou, M.; Chen, W.; Chen, T.; Walker, B.; Shaw, C. HV-BBI--a novel amphibian skin Bowman-Birk-like trypsin inhibitor (2008), Biochem. Biophys. Res. Commun., 372, 191-196.
[Wu 2009a] Wu, Z.L.; Ethen, C.; Hickey, G.E.; Jiang, W. Active 1918 pandemic flu viral neuraminidase has distinct N-glycan profile and is resistant to trypsin digestion (2009), Biochem. Biophys. Res. Commun., 379, 749-753.
[Miao 2009] Miao, A.; Dai, Y.; Ji, Y.; Jiang, Y.; Lu, Y. Liquid-chromatographic and mass-spectrometric identification of lens proteins using microwave-assisted digestion with trypsin-immobilized magnetic nanoparticles (2009), Biochem. Biophys. Res. Commun., 380, 603-608.
[Chen 2009] Chen, N.; Zou, J.; Wang, S.; Ye, Y.; Huang, Y.; Gadda, G.; Yang, J.J. Designing protease sensors for real-time imaging of trypsin activation in pancreatic cancer cells (2009), Biochemistry, 48, 3519-3526.
[Kang 2009] Kang, Z.; Jiang, J.H.; Wang, D.; Liu, K.; Du, L.F. Kunitz-type trypsin inhibitor with high stability from Spinacia oleracea L. seeds (2009), Biochemistry, 74, 102-109.
[Li 2008] Li, J.; Wu, J.; Wang, Y.; Xu, X.; Liu, T.; Lai, R.; Zhu, H. A small trypsin inhibitor from the frog of Odorrana grahami (2008), Biochimie, 90, 1356-1361.
[Yang 2008] Yang, L.; Dong, W.; He, J.; Ren, X.; Yan, W. Expression and purification of natural N-terminal recombinant bovine pancreatic trypsin inhibitor from Pichia pastoris (2008), Biol. Pharm. Bull., 31, 1680-1685.
[Oda 2008] Oda, A.; Yamaotsu, N.; Hirono, S.; Takahashi, O. Brownian dynamics simulations of a wild type and mutants of bovine pancreatic trypsin inhibitors (2008), Biol. Pharm. Bull., 31, 2182-2186.
[Kluchova 2009] Kluchova, K.; Zboril, R.; Tucek, J.; Pecova, M.; Zajoncova, L.; Safarik, I.; Mashlan, M.; Markova, I.; Jancik, D.; Sebela, M.; Bartonkova, H.; Bellesi, V.; Novak, P.; Petridis, D. Superparamagnetic maghemite nanoparticles from solid-state synthesis - Their functionalization towards peroral MRI contrast agent and magnetic carrier for trypsin immobilization (2009), Biomaterials, 30, 2855-2863.
[Legowska 2008] Legowska, A.; Bulak, E.; Wysocka, M.; Jaskiewicz, A.; Lesner, A.; Debowski, D.; Rolka, K. Peptomeric analogues of trypsin inhibitor SFTI-1 isolated from sunflower seeds (2008), Bioorg. Med. Chem., 16, 5644-5652.
[Izumikawa 2008] Izumikawa, N.; Nishikori, S.; Vestergaard, M.; Hamada, T.; Hagihara, Y.; Yumoto, N.; Shiraki, K.; Takagi, M. Effect of phospholipids on conformational structure of bovine pancreatic trypsin inhibitor (BPTI) and its thermolabile mutants (2008), Biopolymers, 89, 873-880.
[Zhang 2008a] Zhang, Y.; Kouzuma, Y.; Miyaji, T.; Yonekura, M. Purification, characterization, and cDNA cloning of a Bowman-Birk type trypsin inhibitor from Apios americana Medikus tubers (2008), Biosci. Biotechnol. Biochem., 72, 171-178.
[Kim 2009a] Kim, M.S.; Kim, Y.K.; Lee, D.H.; Seo, J.E.; Cho, K.H.; Eun, H.C.; Chung, J.H. Acute exposure of human skin to ultraviolet or infrared radiation or heat stimuli increases mast cell numbers and tryptase expression in human skin in vivo (2009), Br. J. Dermatol., 160, 393-402.
[Kashyap 2009] Kashyap, R.S.; Nayak, A.R.; Deshpande, P.S.; Kabra, D.; Purohit, H.J.; Taori, G.M.; Daginawala, H.F. Inter-alpha-trypsin inhibitor heavy chain 4 is a novel marker of acute ischemic stroke (2009), Clin. Chim. Acta, 402, 160-163.
[Morisawa 2009] Morisawa, Y.; Kitamura, A.; Ujihara, T.; Zushi, N.; Kuzume, K.; Shimanouchi, Y.; Tamura, S.; Wakiguchi, H.; Saito, H.; Matsumoto, K. Effect of heat treatment and enzymatic digestion on the B cell epitopes of cows milk proteins (2009), Clin. Exp. Allergy, 39, 918-925.
[Ghosh 2008] Ghosh, S. Interaction of trypsin with sodium dodecyl sulfate in aqueous medium: a conformational view (2008), Colloids Surf. B Biointerfaces, 66, 178-186.
[Otsuka 2009] Otsuka, M.; Fukui, Y.; Ozaki, Y. Comparative evaluation of bioactivity of crystalline trypsin for drying by Fourier-transformed infrared spectroscopy (2009), Colloids Surf. B Biointerfaces, 69, 194-200.